triphenyltin fluoride
Homo sapiens, Comparative Toxicogenomics Database, MeSH C033303

Triphenyltin fluoride results in decreased activity of protein:
- TGFB1 (PMID 31652400)

Triphenyltin fluoride affects the activity of protein:
- TP53 (PMID 35435491)

Effects on cell and tissue processes:
- triphenyltin fluoride affects ATP biosynthetic process, in HCT116 Cells (PMID 35435491)
- triphenyltin fluoride metabolite affects ATP biosynthetic process, in HCT116 Cells (PMID 35435491)
- triphenyltin fluoride results in decreased cellular metabolic process, in Embryo, Mammalian, Neural Stem Cells, Cells, Cultured (PMID 31652400)
